EC 3.13.2.1: adenosylhomocysteinase (BRENDA) (part 5 of 5)

Brzezinski, K.; Czyrko, J.; Sliwiak, J.; Nalewajko-Sieliwoniuk, E.; Jaskolski, M.; Nocek, B.; Dauter, Z. S-adenosyl-L-homocysteine hydrolase from a hyperthermophile (Thermotoga maritima) is expressed in Escherichia coli in inactive form - Biochemical and structural studies (2017), Int. J. Biol. Macromol., 104, 584-596 .
Organisms: Thermotoga maritima, Thermotoga maritima ATCC 43589, Thermotoga maritima DSM 3109, Thermotoga maritima JCM 10099
Protein: ahcY (O51933) [Thermotoga maritima, Thermotoga maritima ATCC 43589, Thermotoga maritima DSM 3109, Thermotoga maritima JCM 10099]
Natural substrates and products: S-adenosyl-L-homocysteine + H2O -> L-homocysteine + adenosine [Thermotoga maritima, Thermotoga maritima DSM 3109, Thermotoga maritima ATCC 43589, Thermotoga maritima JCM 10099]
Cofactors: NAD+ [Thermotoga maritima]
KM: thermodynamics and kinetics, recombinant enzyme [Thermotoga maritima]
Function: overall structure of the inactive form of TmSAHase, overview [Thermotoga maritima]
Subunits: homotetramer (4 * 45000, recombinant enzyme, SDS-PAGE) [Thermotoga maritima]; calorimetric evaluation of heat-induced conformational changes at 85°C and oligomeric state [Thermotoga maritima]
Temperature range: the enzyme is inactive at room temperature, mechanism of thermal activation, overview. calorimetric evaluation of heat-induced conformational changes (at 85°C) and oligomeric state [Thermotoga maritima]
Crystal structure: purified recombinant enzyme free or in complex with adenosine, hanging drop vapour diffusion method, mixing of 0.002 ml of 6 mg/ml protein in 100 mM NaCl, and 25 mM Tris-HCl, pH 8.0, with 0.002 ml of reservoir solution containing 20 mM MgCl2 or CaCl2, 0.1 M sodium acetate, pH 4.6 or pH 5.3, and 30% v/v MPD for crystal structure 1 or 2, respectively, with or without addition of adenosine, 18°C, X-ray diffraction structure determination and analysis at 1.75-1.90 A resolution, molecular replacement using the substrate-binding (residues 18-181 and 355-421) and cofactor-binding (182-354) domains of a model of Homo sapiens SAHase (PDB ID 1LI4) as search model [Thermotoga maritima]
Cloning: gene sahH, recombinant expression of His-tagged enzyme in Escherichia coli strain BL21-CodonPlus(DE3) [Thermotoga maritima]
Purification: recombinant His-tagged enzyme from Escherichia coli strain BL21-CodonPlus(DE3) by nickel affinity chromatography, followed by tag cleavage through TEV protease, dialysis, another step of nickel affinity chromatography, ammonium sulfate fractionation, and ultrafiltration, gel filtration, and again ultrafiltration [Thermotoga maritima]
Names used: S-adenosyl-L-homocysteine hydrolase [Thermotoga maritima]; SAHase [Thermotoga maritima]

Hao, W.; Li, Y.; Shan, Q.; Han, T.; Li, W.; He, S.; Zhu, K.; Li, Y.; Tan, X.; Gu, J. Characterization of human S-adenosyl-homocysteine hydrolase in vitro and identification of its potential inhibitors (2017), J. Enzyme Inhib. Med. Chem., 32, 1209-1215 .
Organisms: Homo sapiens
Protein: AHCY (P23526)
Natural substrates and products: S-adenosyl-L-homocysteine + H2O <=> L-homocysteine + adenosine
Inhibitors (-): (1R,2S,3R)-3-(4-amino-7-fluoro-1H-imidazo[4,5-c]pyridin-1-yl)cyclopentane-1,2-diol (CAS:1214735-71-3); (2E)-3-(4-chlorophenyl)prop-2-enoic acid; (2E)-3-(4-methoxyphenyl)prop-2-enoic acid; 1-(bromomethyl)-2,4-difluorobenzene; 1H-benzotriazol-1-ol; 4-(3-hydroxyprop-1-en-1-yl)-2-methoxyphenol (coniferyl alcohol, molecular docking studies show that coniferyl alcohol is well docked into the active cavity of SAHH. Several H-bonds are formed between them, which stabilize coniferyl alcohol in the active site of rSAHH with a proper conformation); 4-chloro-1,3-dihydroxyphenol; 4-chlorobenzene-1-carboperoxoic acid; 4-fluorobenzoic acid; 4-methoxyaniline; 4-methoxybenzaldehyde (i.e. anisaldehyde); 4-[(1E)-3-hydroxyprop-1-en-1-yl]-2-methoxyphenol; ethyl 4-aminobenzoate; methyl (2E)-3-[4-(bromomethyl)phenyl]prop-2-enoate; molecular docking study and simulations; neplanocin A (NepA, a natural product that is cytotoxic upon long term exposure and shows adenosine deaminase and adenosine kinase activity)
IC50: 0.0000015 mM for neplanocin A (pH 6.5, 41°C, recombinant enzyme); 0.000034 mM for 4-[(1E)-3-hydroxyprop-1-en-1-yl]-2-methoxyphenol (pH 6.5, 41°C, recombinant enzyme); 0.00004 mM for (1R,2S,3R)-3-(4-amino-7-fluoro-1H-imidazo[4,5-c]pyridin-1-yl)cyclopentane-1,2-diol (pH 6.5, 41°C, recombinant enzyme); 0.000565 mM for 4-chlorobenzene-1-carboperoxoic acid (pH 6.5, 41°C, recombinant enzyme); 0.000571 mM for (2E)-3-(4-chlorophenyl)prop-2-enoic acid (pH 6.5, 41°C, recombinant enzyme); 0.000679 mM for 4-fluorobenzoic acid (pH 6.5, 41°C, recombinant enzyme); 0.000814 mM for methyl (2E)-3-[4-(bromomethyl)phenyl]prop-2-enoate (pH 6.5, 41°C, recombinant enzyme); 0.000899 mM for 4-methoxyaniline (pH 6.5, 41°C, recombinant enzyme); 0.000913 mM for 1-(bromomethyl)-2,4-difluorobenzene (pH 6.5, 41°C, recombinant enzyme); 0.000986 mM for (2E)-3-(4-methoxyphenyl)prop-2-enoic acid (pH 6.5, 41°C, recombinant enzyme); 0.00111 mM for 4-chloro-1,3-dihydroxyphenol (pH 6.5, 41°C, recombinant enzyme); 0.001245 mM for 1H-benzotriazol-1-ol (pH 6.5, 41°C, recombinant enzyme); 0.001399 mM for ethyl 4-aminobenzoate (pH 6.5, 41°C, recombinant enzyme); 0.002131 mM for 4-methoxybenzaldehyde (pH 6.5, 41°C, recombinant enzyme)
KM: Michaelis-Menten kinetics, double-reciprocal form of the Michaelis-Menten equation; 0.0218 mM for S-adenosyl-L-homocysteine (pH 6.5, 41°C)
Function: malfunction (the inhibition of SAHH can lead to intracellular SAH accumulation, which triggers the negative feedback inhibition to suppress the S-adenosyl-L-methionine (SAM)-dependent transmethylation); metabolism (the enzyme is involved in the activated methyl cycle (AMC) of mammalian cells, overview); physiological function (SAHH plays a critical role in the mammalian methylation processes)
Subunits: x * 47500, recombinant His-tagged enzyme, SDS-PAGE
pH optimum: 6.5 (recombinant His-tagged enzyme)
pH range: 4.5-10.5 (activity range, profile overview)
Temperature optimum: 41 °C (recombinant His-tagged enzyme)
Temperature range: 25-49 °C (activity range, profile overview)
Cloning: gene sahH, codon-optimized gene, recombinant expression of C-terminally His6-tagged enzyme in Pichia pastoris under control of the strong AOX1 promoter
Purification: recombinant His6-tagged enzyme from Pichia pastoris by nickel affinity chromatography
Application: drug development (because of the prominent role of SAM-dependent transmethylation in capped methylated structure production at the 5'-terminus of viral mRNA, SAHH inhibitors could be developed to be broad-spectrum antiviral agents)
Names used: S-adenosyl-homocysteine hydrolase; SAHH

Zheng, Y.; Chen, C.C.; Ko, T.P.; Xiao, X.; Yang, Y.; Huang, C.H.; Qian, G.; Shao, W.; Guo, R.T. Crystal structures of S-adenosylhomocysteine hydrolase from the thermophilic bacterium Thermotoga maritima (2015), J. Struct. Biol., 190, 135-142 .
Organisms: Thermotoga maritima, Thermotoga maritima ATCC 43589, Thermotoga maritima DSM 3109, Thermotoga maritima JCM 10099
Protein: ahcY (O51933) [Thermotoga maritima, Thermotoga maritima ATCC 43589, Thermotoga maritima DSM 3109, Thermotoga maritima JCM 10099]
Natural substrates and products: S-adenosyl-L-homocysteine + H2O <=> L-homocysteine + adenosine [Thermotoga maritima, Thermotoga maritima DSM 3109, Thermotoga maritima ATCC 43589, Thermotoga maritima JCM 10099]
Substrates and products: S-adenosyl-L-homocysteine + H2O <=> L-homocysteine + adenosine (substrate binding site structure, overview) [Thermotoga maritima, Thermotoga maritima DSM 3109, Thermotoga maritima ATCC 43589, Thermotoga maritima JCM 10099]
Cofactors: NAD+ (NAD+ binding mode, overview. Two cysteine residues in mesophilic enzymes are replaced by serine and threonine in tmSAHH, and the C-terminal domain of tmSAHH lacks the second loop region of mesophilic SAHH, which is important in NAD+ binding, and thus exposes the bound cofactor to the solvent. The difference explains the higher NAD+ requirement of tmSAHH because of the reduced affinity. Binding pocket structure, overview) [Thermotoga maritima]
Function: evolution (two cysteine residues in mesophilic enzymes are replaced by serine and threonine in tmSAHH, and the C-terminal domain of tmSAHH lacks the second loop region of mesophilic SAHH the feature of missing loop is consistently observed in thermophilic bacterial and archaeal SAHHs. The differences explain the higher NAD+ requirement of tmSAHH because of the reduced affinity and may be related to the thermostability) [Thermotoga maritima]; both catalytic domain and NAD+-binding domain show a typical alpha/beta twist structure. The core of the catalytic domain is a seven-stranded parallel beta-sheet in the center, which is surrounded by four and three alpha-helices on the two sides. The beta-sheet in the core of the NAD+-binding domain is composed of five parallel and two antiparallel strands, sandwiched by three and two alpha-helices. Structure determination of the unique C-terminal domain of tmSAHH, overview [Thermotoga maritima]
Subunits: homotetramer (each subunit of the tetrameric enzyme is composed of three domains, namely the catalytic domain, the NAD+-binding domain and the C-terminal domain) [Thermotoga maritima]
Crystal structure: purified recombinant His-tagged enzyme, sitting drop vapor diffusion method, mixing of 10 mg/ml protein in 150 mM NaCl, 25 mM Tris-HCl, pH 7.5, 10 mM DTT, and 2 mM NAD+ with 0.001 ml of reservoir solution containing 4.3 M NaNO3, and 0.1 M NaAc, pH 4.6, and equilibration against 0.3 ml of reservoir solution at room temperature, method optimization, X-ray diffraction structure determination and analysis at 2.04 A resolution. Crystals of tmSAHH in complex with both SAH and NAD+ are obtained by soaking and cocrystallization with resolution at 2.85 A. Molecular replacement using the Rattus norvegicus SAHH structure, PDB ID 1B3R, as search model [Thermotoga maritima]
Cloning: gene sahH, sequence comparisons, recombinant expression of His-tagged enzyme in Escherichia coli strain BL21-CodonPlus(DE3)-RIL [Thermotoga maritima]
Purification: recombinant His-tagged enzyme from Escherichia coli strain BL21-CodonPlus(DE3)-RIL by nickel affinity chromatography and dialysis [Thermotoga maritima]
Names used: S-adenosylhomocysteine hydrolase [Thermotoga maritima]; SAH hydrolase [Thermotoga maritima]; tmSAHH [Thermotoga maritima]

Kusakabe, Y.; Ishihara, M.; Umeda, T.; Kuroda, D.; Nakanishi, M.; Kitade, Y.; Gouda, H.; Nakamura, K.T.; Tanaka, N. Structural insights into the reaction mechanism of S-adenosyl-L-homocysteine hydrolase (2015), Sci. Rep., 5, 16641 .
Organisms: Mus musculus
Protein: Ahcy (P50247)
Natural substrates and products: S-adenosyl-L-homocysteine + H2O <=> L-homocysteine + adenosine
Substrates and products: the enzyme binds the reaction intermediate analogues 3'-oxo-aristeromycin (3KA) and noraristeromycin (NRN), and reacts with 3KA in a Michael addition; products: (not stated); S-adenosyl-L-homocysteine + H2O <=> L-homocysteine + adenosine; S-adenosyl-L-homocysteine + H2O reversible hydrolysis, five-step process of SAH hydrolysis by SAHH; products: L-homocysteine + adenosine
Cofactors: NAD+ the enzyme tetramer tightly but not covalently binds an NAD+ cofactor, binding structure, overview. The cofactor-binding domain comprises residues 197-351. The basic element of the secondary structure in this domain is a six-stranded parallel beta-sheet in the centre of the domain that is sandwiched by two arrays of three alpha-helices each. The six-stranded parallel beta-sheet is flanked by four alpha-helices and constitutes a characteristic dinucleotide-binding motif or Rossmann fold composed of two betaalphabetaalphabeta units
Metals and ions: Na+ activates, structure analysis of the cation-binding site in MmSAHH, overview
Inhibitors (-): RBV an antiviral drug
Function: evolution S-adenosyl-L-homocysteine hydrolase (SAHH) is one of the most highly conserved enzymes across kingdoms; the substrate-binding domain comprises residues 1-181 and 355-385. It is an alpha/beta-type structure consisting of eight alpha-helices and eight beta-strands. The structural core in the domain is an eight-stranded parallel beta-sheet in the centre of the domain that is sandwiched by two arrays of three alpha-helices each. Conformational changes upon substrate binding, overview
Subunits: homotetramer 4 * 48000, SDS-PAGE; More the subunit of MmSAHH consists of two large domains separated by a cleft containing a deep pocket, two hinge regions and a small C-terminal domain that is separate from the main body of the subunit and extends to the adjacent subunit. One of the large domains is responsible for cofactorbinding, and the other is necessary for substrate binding. The two large domains are unequal in size. The substrate-binding domain is larger and comprises 212 residues, whereas the cofactor-binding domain comprises 155 residues. Amino acid sequence comparisons
Crystal structure: purified enzyme SAHH in complex with adenosine and with two reaction intermediate analogues, 3'-keto-aristeromycin (3KA) and noraristeromycin (NRN), X-ray diffraction structure determination and analysis at resolutions of 1.55, 1.55, and 1.65 A, respectively
Names used: S-adenosyl-L-homocysteine hydrolase; SAH hydrolase; SAHH

Czyrko, J.; Jaskolski, M.; Brzezinski, K. Crystal structure of S-adenosyl-L-homocysteine hydrolase from Cytophaga hutchinsonii, a case of combination of crystallographic and non-crystallographic symmetry (2018), Croat. Chem. Acta, 91, 153-162 .
Organisms: Cytophaga hutchinsonii, Cytophaga hutchinsonii ATCC 33406
Protein: A0A6N4SNR7 [Cytophaga hutchinsonii, Cytophaga hutchinsonii ATCC 33406]
Natural substrates and products: L-homocysteine + adenosine <=> S-adenosyl-L-homocysteine + H2O [Cytophaga hutchinsonii, Cytophaga hutchinsonii ATCC 33406]; S-adenosyl-L-homocysteine + H2O -> L-homocysteine + adenosine [Cytophaga hutchinsonii, Cytophaga hutchinsonii ATCC 33406]; S-adenosyl-L-homocysteine + H2O <=> L-homocysteine + adenosine [Cytophaga hutchinsonii, Cytophaga hutchinsonii ATCC 33406]
Cofactors: NAD+ [Cytophaga hutchinsonii]
Metals and ions: Na+ (contains a sodium cation in close proximity of the active site) [Cytophaga hutchinsonii]
KM: 0.0152 mM for S-adenosyl-L-homocysteine (pH 7.5, 22°C) [Cytophaga hutchinsonii]; 0.0152 mM for S-adenosyl-L-homocysteine (at pH 7.5 and 22°C) [Cytophaga hutchinsonii]
kcat: 0.042 s-1 for S-adenosyl-L-homocysteine (pH 7.5, 22°C) [Cytophaga hutchinsonii]; 0.042 s-1 for S-adenosyl-L-homocysteine (at pH 7.5 and 22°C) [Cytophaga hutchinsonii]
Subunits: tetramer (4 * 48000, SDS-PAGE) [Cytophaga hutchinsonii]; tetramer (the asymmetric unit of the enzyme (ChSAHase) crystal contains four subunits of the enzyme. They do not form one functional tetrameric unit. They are assembled into two dimers, located at two different crystallographic twofold axes, whose operation recreates two tetramers that are related by non-crystallographic translation) [Cytophaga hutchinsonii]
Molecular weight: 200000 Da (gel filtration) [Cytophaga hutchinsonii]
Crystal structure: enzyme in ternary complex with the oxidized form of the NAD+ cofactor and adenosine, hanging drop vapor diffusion method, using 15 % (w/v) PEG 8000 and 0.5 M Li2SO4 [Cytophaga hutchinsonii]; hanging-drop vapor-diffusion method, crystals are orthorhombic, space group P2(1)2(1)2 with unit cell parameters a = 96.28, b = 102.44, and c = 188.92 A [Cytophaga hutchinsonii]
Cloning: expressed in Escherichia coli BL21-CodonPlus(DE3)-RIPL cells [Cytophaga hutchinsonii]; expression in Escherichia coli BL21 [Cytophaga hutchinsonii]
Purification: HisTrap column chromatography and Superdex S200 gel filtration [Cytophaga hutchinsonii]
Names used: S-adenosyl-L-homocysteine hydrolase [Cytophaga hutchinsonii]; SAHase [Cytophaga hutchinsonii]

Kailing, L.L.; Bertinetti, D.; Herberg, F.W.; Pavlidis, I.V. A coupled photometric assay for characterization of S-adenosyl-L-homocysteine hydrolases in the physiological hydrolytic direction (2017), New Biotechnol., 39, 11-17 .
Organisms: Bradyrhizobium elkanii
Natural substrates and products: L-homocysteine + adenosine <=> S-adenosyl-L-homocysteine + H2O; S-adenosyl-L-homocysteine + H2O -> L-homocysteine + adenosine; S-adenosyl-L-homocysteine + H2O <=> L-homocysteine + adenosine
Cofactors: NAD+
KM: 0.041 mM for S-adenosyl-L-homocysteine (23°C, pH 7.0); 0.041 mM for S-adenosyl-L-homocysteine (at pH 8.0 and 25°C)
Function: a coupled photometric assay for characterization of S-adenosyl-L-homocysteine hydrolases in the physiological hydrolytic direction is developed. The assay is a valuable tool for in vitro characterization of SAHases with biotechnological potential, and for monitoring SAHase activity in diagnostics
Subunits: x * 56000, SDS-PAGE
pH optimum: 8
pH range: 7-9 (the enzyme retains more than 70% of its activity at pH values between 7.0 and 9.0, with the maximum activity observed for pH 8.0)
Temperature optimum: 25 °C
Temperature range: 20-35 °C (the enzyme shows more than 50% activity between 20 and 40°C)
Cloning: expressed in Escherichia coli BL21(DE3) cells; expression in Escherichia coli BL21 (DE3) cells
Purification: Ni-NTA column chromatography
Names used: S-adenosyl-L-homocysteine hydrolase; S-adenosyl-L-homocysteine hydrolases; SAHase; SAHases

Malecki, P.H.; Imiolczyk, B.; Barciszewski, J.; Czyrko-Horczak, J.; Sliwiak, J.; Gawel, M.; Wozniak, K.; Jaskolski, M.; Brzezinski, K. Biochemical and structural insights into an unusual, alkali-metal-independent S-adenosyl-L-homocysteine hydrolase from Synechocystis sp. PCC 6803 (2022), Acta Crystallogr. Sect. D, 78, 865-882 .
Organisms: Synechocystis sp. PCC 6803
Protein: ahcY (P74008)
Natural substrates and products: S-adenosyl-L-homocysteine + H2O -> L-homocysteine + adenosine
Metals and ions: activity and ligand binding of the enzyme are not affected by the presence of any particular alkali ion
KM: 0.00473 mM for S-adenosyl-L-homocysteine (pH 7.5, 20°C, wild-type enzyme, 100 mM K+); 0.00477 mM for S-adenosyl-L-homocysteine (pH 7.5, 20°C, mutant enzyme R24E, 100 mM K+); 0.00534 mM for S-adenosyl-L-homocysteine (pH 7.5, 20°C, wild-type enzyme, 100 mM Na+); 0.00614 mM for S-adenosyl-L-homocysteine (pH 7.5, 20°C, wild-type enzyme, 100 mM Rb+); 0.00682 mM for S-adenosyl-L-homocysteine (pH 7.5, 20°C, wild-type enzyme, 100 mM Li+); 0.0073 mM for S-adenosyl-L-homocysteine (pH 7.5, 20°C, wild-type enzyme, without monovalent metal ion)
kcat: 0.011 s-1 for S-adenosyl-L-homocysteine (pH 7.5, 20°C, mutant enzyme R24E, 100 mM K+); 0.175 s-1 for S-adenosyl-L-homocysteine (pH 7.5, 20°C, wild-type enzyme, 100 mM Rb+); 0.178 s-1 for S-adenosyl-L-homocysteine (pH 7.5, 20°C, wild-type enzyme, without monovalent metal ion); 0.186 s-1 for S-adenosyl-L-homocysteine (pH 7.5, 20°C, wild-type enzyme, 100 mM K+); 0.186 s-1 for S-adenosyl-L-homocysteine (pH 7.5, 20°C, wild-type enzyme, 100 mM Li+); 0.192 s-1 for S-adenosyl-L-homocysteine (pH 7.5, 20°C, wild-type enzyme, 100 mM Na+)
kcat/KM: 2.2 mM-1 s-1 for S-adenosyl-L-homocysteine (pH 7.5, 20°C, mutant enzyme R24E, 100 mM K+); 24.3 mM-1 s-1 for S-adenosyl-L-homocysteine (pH 7.5, 20°C, wild-type enzyme, without monovalent metal ion); 27.2 mM-1 s-1 for S-adenosyl-L-homocysteine (pH 7.5, 20°C, wild-type enzyme, 100 mM Li+); 28.5 mM-1 s-1 for S-adenosyl-L-homocysteine (pH 7.5, 20°C, wild-type enzyme, 100 mM Rb+); 36 mM-1 s-1 for S-adenosyl-L-homocysteine (pH 7.5, 20°C, wild-type enzyme, 100 mM Na+); 39.3 mM-1 s-1 for S-adenosyl-L-homocysteine (pH 7.5, 20°C, wild-type enzyme, 100 mM K+)
Function: physiological function (essential enzyme involved in the regulation of cellular S-adenosyl-L-methionine-dependent methylation reactions)
Variants: E352T (mutant enzyme is completely inactive); R24E (substrate affinity (Km) is not affected by the R24E substitution); R24E/E352T (mutant enzyme is completely inactive)
Subunits: dimer (2 * 46000, SDS-PAGE, the cyanobacterial enzyme is in an equilibrium of two distinct oligomeric states corresponding to its dimeric and tetrameric forms in solution); tetramer (4 * 46000, SDS-PAGE, the cyanobacterial enzyme is in an equilibrium of two distinct oligomeric states corresponding to its dimeric and tetrameric forms in solution)
Molecular weight: 92000 Da (dimeric enzyme form, gel filtration); 184000 Da (tetrameric enzyme form, gel filtration)
Crystal structure: hanging-drop vapor-diffusion method
Cloning: expression in Escherichia coli BL21
Names used: SAHase

Huang, Y.; Wang, S.; Ding, X.; Wu, C.; Chen, J.; Hu, Z.; Du, X.; Wang, G. Inhibition of S-adenosyl-L-homocysteine hydrolase alleviates alloimmune response by down-regulating CD4+ T-cell activation in a mouse heart transplantation model (2020), Ann. Transl. Med., 8, 1582 .
Organisms: Mus musculus
Protein: Ahcy (P50247)
Natural substrates and products: S-adenosyl-L-homocysteine + H2O -> L-homocysteine + adenosine
Inhibitors (-): adenosine dialdehyde (irreversible inhibitor); DZ2002 (reversible inhibitor)
Function: drug target (adenosylhomocysteinase inhibitors are promising complementary therapeutic agents in organ transplantation. Inhibitors (AdOx and DZ2002) alleviate allograft rejection in cardiac transplantation by inhibition of CD4+ T alloimmune response)
Names used: S-adenosyl-L-homocysteine hydrolase; SAHH

Brzezinski, K. S-Adenosyl-L-homocysteine hydrolase a structural perspective on the enzyme with two Rossmann-fold domains (2020), Biomolecules, 10, 1682 .
Organisms: Acanthamoeba castellanii, Acanthamoeba castellanii NEFF, Bradyrhizobium elkanii, Brucella abortus, Brucella abortus 2308, Burkholderia pseudomallei, Burkholderia pseudomallei 1710b, Cryptosporidium parvum, Cryptosporidium parvum Iowa II, Cytophaga hutchinsonii, Elizabethkingia anophelis, Homo sapiens, Leishmania major, Lupinus luteus, Mus musculus, Mycobacterium tuberculosis, Mycobacterium tuberculosis ATCC 25618, Naegleria fowleri, Plasmodium falciparum, Pseudomonas aeruginosa, Pseudomonas aeruginosa ATCC 15692, Rattus norvegicus, Thermotoga maritima, Thermotoga maritima ATCC 43589, Trypanosoma brucei brucei, Trypanosoma brucei brucei 927/4 GUTat10.1
Protein: L8H6B5 [Acanthamoeba castellanii, Acanthamoeba castellanii NEFF]; ahcY (A0A087WNH6) [Bradyrhizobium elkanii]; ahcY (Q2YQX8) [Brucella abortus, Brucella abortus 2308]; ahcY (Q3JY79) [Burkholderia pseudomallei, Burkholderia pseudomallei 1710b]; Q5CPH1 [Cryptosporidium parvum, Cryptosporidium parvum Iowa II]; ahcY (A0A077EDS4) [Elizabethkingia anophelis]; AHCY (P23526) [Homo sapiens]; Q4Q124 [Leishmania major]; SAHH (Q9SP37) [Lupinus luteus]; Ahcy (P50247) [Mus musculus]; ahcY (P9WGV3) [Mycobacterium tuberculosis, Mycobacterium tuberculosis ATCC 25618]; A0A1Z0YU84 [Naegleria fowleri]; PFE1050w (P50250) [Plasmodium falciparum]; ahcY (Q9I685) [Pseudomonas aeruginosa, Pseudomonas aeruginosa ATCC 15692]; Ahcy (P10760) [Rattus norvegicus]; ahcY (O51933) [Thermotoga maritima, Thermotoga maritima ATCC 43589]; Tb11.01.1350 (Q383X0) [Trypanosoma brucei brucei, Trypanosoma brucei brucei 927/4 GUTat10.1]
Natural substrates and products: S-adenosyl-L-homocysteine + H2O -> L-homocysteine + adenosine [Cytophaga hutchinsonii, Rattus norvegicus, Mycobacterium tuberculosis, Plasmodium falciparum, Lupinus luteus, Homo sapiens, Thermotoga maritima, Bradyrhizobium elkanii, Pseudomonas aeruginosa, Mus musculus, Trypanosoma brucei brucei, Leishmania major, Cryptosporidium parvum, Acanthamoeba castellanii, Naegleria fowleri, Burkholderia pseudomallei, Brucella abortus, Elizabethkingia anophelis, Pseudomonas aeruginosa ATCC 15692, Brucella abortus 2308, Burkholderia pseudomallei 1710b, Mycobacterium tuberculosis ATCC 25618, Thermotoga maritima ATCC 43589, Cryptosporidium parvum Iowa II, Trypanosoma brucei brucei 927/4 GUTat10.1, Acanthamoeba castellanii NEFF]
Cofactors: NAD+ (the structural characterization and comparison of S-adenosyl-L-homocysteine hydrolases of eukaryotic and prokaryotic origin is presented, with an emphasis on the two principal domains of SAHase subunit based on the Rossmann motif. The first domain is involved in the binding of a substrate, e.g., S-adenosyl-L-homocysteine or adenosine and the second domain binds the NAD+ cofactor. The characterization is based on the crystal structures of SAHases from both, eukaryotic and bacterial enzymes, deposited in the Protein Data Bank) [Cytophaga hutchinsonii, Rattus norvegicus, Mycobacterium tuberculosis, Plasmodium falciparum, Lupinus luteus, Homo sapiens, Thermotoga maritima, Bradyrhizobium elkanii, Pseudomonas aeruginosa, Mus musculus, Trypanosoma brucei brucei, Leishmania major, Cryptosporidium parvum, Acanthamoeba castellanii, Naegleria fowleri, Burkholderia pseudomallei, Brucella abortus, Elizabethkingia anophelis]
Function: physiological function (S-adenosyl-L-homocysteine hydrolase (SAHase) is a major regulator of cellular methylation reactions that occur in eukaryotic and prokaryotic organisms. SAHase activity is also a significant source of L-homocysteine and adenosine, two compounds involved in numerous vital, as well as pathological processes) [Cytophaga hutchinsonii, Rattus norvegicus, Mycobacterium tuberculosis, Plasmodium falciparum, Lupinus luteus, Homo sapiens, Thermotoga maritima, Bradyrhizobium elkanii, Pseudomonas aeruginosa, Mus musculus, Trypanosoma brucei brucei, Leishmania major, Cryptosporidium parvum, Acanthamoeba castellanii, Naegleria fowleri, Burkholderia pseudomallei, Brucella abortus, Elizabethkingia anophelis]
Crystal structure: the structural characterization and comparison of S-adenosyl-L-homocysteine hydrolases of eukaryotic and prokaryotic originis is presented. The characterization is based on the crystal structures of SAHases from both, eukaryotic and bacterial enzymes, deposited in the Protein Data Bank [Cytophaga hutchinsonii, Rattus norvegicus, Mycobacterium tuberculosis, Plasmodium falciparum, Lupinus luteus, Homo sapiens, Thermotoga maritima, Bradyrhizobium elkanii, Pseudomonas aeruginosa, Mus musculus, Trypanosoma brucei brucei, Leishmania major, Cryptosporidium parvum, Acanthamoeba castellanii, Naegleria fowleri, Burkholderia pseudomallei, Brucella abortus, Elizabethkingia anophelis]
Names used: S-adenosyl-L-homocysteine hydrolase [Cytophaga hutchinsonii, Rattus norvegicus, Mycobacterium tuberculosis, Plasmodium falciparum, Lupinus luteus, Homo sapiens, Thermotoga maritima, Bradyrhizobium elkanii, Pseudomonas aeruginosa, Mus musculus, Trypanosoma brucei brucei, Leishmania major, Cryptosporidium parvum, Acanthamoeba castellanii, Naegleria fowleri, Burkholderia pseudomallei, Brucella abortus, Elizabethkingia anophelis]; SAHase [Cytophaga hutchinsonii, Rattus norvegicus, Mycobacterium tuberculosis, Plasmodium falciparum, Lupinus luteus, Homo sapiens, Thermotoga maritima, Bradyrhizobium elkanii, Pseudomonas aeruginosa, Mus musculus, Trypanosoma brucei brucei, Leishmania major, Cryptosporidium parvum, Acanthamoeba castellanii, Naegleria fowleri, Burkholderia pseudomallei, Brucella abortus, Elizabethkingia anophelis]

Alegre, S.; Pascual, J.; Trotta, A.; Angeleri, M.; Rahikainen, M.; Brosche, M.; Moffatt, B.; Kangasjaervi, S. Evolutionary conservation and post-translational control of S-adenosyl-L-homocysteine hydrolase in land plants (2020), PLoS ONE, 15, e0227466 .
Organisms: Arabidopsis thaliana, Arabidopsis thaliana Columbia-0, Physcomitrium patens
Protein: SAHH1 (O23255) [Arabidopsis thaliana, Arabidopsis thaliana Columbia-0]; LOC112295965 (A9RPK9) [Physcomitrium patens]
Function: evolution (evolutionary conserved enzyme governed by multilevel posttranslational control) [Arabidopsis thaliana, Physcomitrium patens]; physiological function (the enzyme is required to maintain trans-methylation reactions in different cellular compartments) [Arabidopsis thaliana, Physcomitrium patens]
Localisation: cytoplasm (dynamically associated with cytoplasmic strands) [Arabidopsis thaliana]; dynamically associated punctate structures, and around chloroplasts. The nucleolus is completely devoid of SAHH1 [Arabidopsis thaliana]; plasma membrane [Arabidopsis thaliana]
Source tissue: leaf [Arabidopsis thaliana]
Names used: SAHH1 [Arabidopsis thaliana, Physcomitrium patens]

Ito, H.; Monobe, K.; Okubo, S.; Aoki, S. Identification of novel antimicrobial compounds targeting Mycobacterium tuberculosis S-adenosyl-L-homocysteine hydrolase using dual hierarchical in silico structure-based drug screening (2024), Molecules, 29, 1303.
Organisms: Mycobacterium tuberculosis, Mycobacterium tuberculosis H37Rv
Protein: ahcY (P9WGV3) [Mycobacterium tuberculosis, Mycobacterium tuberculosis H37Rv]
Natural substrates and products: S-adenosyl-L-homocysteine + H2O <=> L-homocysteine + adenosine [Mycobacterium tuberculosis, Mycobacterium tuberculosis H37Rv]
Inhibitors (-): N-[4-([4-[(naphthalen-1-yl)sulfamoyl]phenyl]sulfamoyl)phenyl]acetamide [Mycobacterium tuberculosis]
IC50: 0.0302 mM for N-[4-([4-[(naphthalen-1-yl)sulfamoyl]phenyl]sulfamoyl)phenyl]acetamide (at pH 7.0 and 37°C) [Mycobacterium tuberculosis]
Names used: S-adenosyl-L-homocysteine hydrolase [Mycobacterium tuberculosis]; SAHH [Mycobacterium tuberculosis]